A biochemical reaction

Equation:
5-Acetamidopentanoate + H2O <=> Acetate + 5-Aminopentanoate

Compounds:
H2O (C00001, H2O)
Acetate (C00033, C2H4O2)
5-Aminopentanoate (C00431, C5H11NO2)
5-Acetamidopentanoate (C03087, C7H13NO3)

Substrate-product pairs:
5-Aminopentanoate / 5-Acetamidopentanoate (RC00096)
Acetate / 5-Acetamidopentanoate (RC00300)

Pathways:
Lysine degradation (map00310)
Metabolic pathways (map01100)

The reaction described above: 5-acetamidopentanoate amidohydrolase
KEGG reaction R02276

Enzymes:
4-acetamidobutyrate deacetylase (EC 3.5.1.63)

Cross-references:
RHEA: 42515
